PDCD11 (programmed cell death 11)
Homo sapiens, TRRUST v2

Content: regulatory links found by sentence-based text mining and checked by hand

Targets, direction not stated (1):
- FASLG (Fas ligand): PMID 14563113
